Curated chemical-gene interactions, Comparative Toxicogenomics Database
Organism: Mus musculus

Interactions in context:
- CYP2F2 protein results in increased abundance of the compound (PMID 24320693)
- [CYP2F2 protein results in increased metabolism of Styrene] which results in increased abundance of the compound (PMID 24320693)

Compound: styrene glycol (MeSH C031474)
